Kinetic measurements of one enzymatic reaction
Geobacillus stearothermophilus: xylan 1,4-beta-xylosidase (EC 3.2.1.37), xynB2 (Q09LZ0). Source: Identification of the catalytic residues in family 52 glycoside hydrolase, a beta-xylosidase from Geobacillus stearothermophilus T-6 (PMID 12738774).
  forward direction; recombinant; pH 7, 40 °C; kcat 61 s^-1, Km(2,4,6-Trichlorophenyl-beta-D-xylopyranoside) 0.00081 M, kcat/Km(2,4,6-Trichlorophenyl-beta-D-xylopyranoside) 7.5e+04 M^-1 s^-1
  forward direction

Reaction: H2O + 2,4,6-Trichlorophenyl-beta-D-xylopyranoside <-> D-Xylose + 2,4,6-Trichlorophenol (SABIO-RK)